Text mining of the figure suggests these Homo sapiens genes: GC, C9, C4B, JAK1, TYK2, STAT2, STAT1, EIF2A, ATF4, IRF9, IRF3, AAA3

Caption: Viral immune evasion mechanisms targeting innate immune pathwaysThe figure depicts representative strategies used by natural viruses to interfere with host innate immune defenses at multiple levels. Shown are viral proteins that inhibit cytosolic RNA sensing by RIG-I, suppress activation or stability of interferon regulatory factors, and block downstream interferon signaling through the JAK-STAT pathway. Viral modulation of the ISR is illustrated through inhibition of PKR activation and eIF2α phosphorylation, thereby limiting stress-induced translational arrest. The figure also depicts viral interference with humoral innate immunity, including inhibition of complement activation and membrane attack complex formation. Together, these panels summarize distinct viral mechanisms that antagonize cellular, stress-induced, and extracellular innate immune responses
Paper: Reprogramming innate immunity through viral interference: A double-edged strategy for enhancing and containing gene therapies. Zheng Liu, et al. Mol Ther Nucleic Acids. 2026 Jun 16;37(2). PMC13090325, F2
Pathway figure: Viral immune evasion mechanisms targeting innate immune pathwaysThe figure depicts representative strategies used by natural viruses to interfere with host innate immune defenses at multiple levels
